Reaction: AH2 + 3 sulfite = trithionate + A + 2 H2O
Not balanced or not checked.
Compounds:
- AH2 (MNXM1102421; seedM:cpd11610)
- sulfite (MNXM726339; chebi:17359), O3S, charge -2, SMILES O=S([O-])[O-]
- trithionate (MNXM1871; chebi:15987), O6S3, charge -2, SMILES O=S(=O)([O-])SS(=O)(=O)[O-]
- A (MNXM35; chebi:13193), H4*, charge 0, SMILES [H][*]([H])([H])[H]
- H2O (WATER; mnx:WATER), H2O, charge 0, SMILES [H]O[H]

The same reaction in each source database:
- ModelSEED: 2 H2O + Trithionate + A = 3 Sulfite + AH2

Names: Trithionate: (acceptor) oxidoreductase

Source identifiers: ModelSEED rxn11417
MetaNetX MNXR151406
